glycerophosphodiester degradation

Organism: Escherichia coli K-12 MG1655
Source: EcoCyc 27.1

Identifier: PWY-6952
Pathway class: Glycerol Degradation
Part of: glycerol and glycerophosphodiester degradation
Linked pathways: glycerone phosphate -> glycolysis I (from glucose 6-phosphate)

Steps:
1. a glycerophosphodiester + H2O => an alcohol + sn-glycerol 3-phosphate + H+ (EC 3.1.4.46; GLYCPDIESTER-RXN)
   enzyme: glycerophosphoryl diester phosphodiesterase, encoded by glpQ (b2239); cofactors: Ca2+; Km glycerophosphoserine 590 µM, a glycerophosphoinositol 1000 µM, sn-glycero-3-phosphocholine 280 µM, an L-1-phosphatidyl-ethanolamine 240 µM, glycerophosphoglycerol 350 µM; evidence: experimental, PMID 2829735, 6304089
   enzyme: glycerophosphodiester phosphodiesterase, encoded by ugpQ (b3449); cofactors: Mg2+; Km sn-glycero-3-phosphocholine 2000 µM, a glycerophosphoinositol 390 µM; kcat sn-glycero-3-phosphocholine 3.2 /s, a glycerophosphoinositol 1.8 /s; evidence: experimental, PMID 18083802. Note: Mn2+ and Co2+ can also serve as the divalent cation cofactor [PMID 18083802].
2. a menaquinone + sn-glycerol 3-phosphate [in] => a menaquinol + glycerone phosphate [in] (EC 1.1.5.3; RXN-15740; location: inner membrane (sensu Gram-negative Bacteria))
   enzyme: glycerol-3-phosphate dehydrogenase, anaerobic, encoded by glpC (b2243) + glpB (b2242) + glpA (b2241); cofactors: an iron-sulfur cluster, FAD, FMN; inhibited by 5,5'-dithio-bis-2-nitrobenzoate, p-chloromercuriphenylsulfonate; Km sn-glycerol 3-phosphate 339 µM; kcat sn-glycerol 3-phosphate 33.3 /s; evidence: experimental, PMID 6792201, 7576488
3. an ubiquinone + sn-glycerol 3-phosphate [in] => an ubiquinol + glycerone phosphate [in] (EC 1.1.5.3; RXN0-5260; location: inner membrane (sensu Gram-negative Bacteria))
   enzyme: aerobic glycerol 3-phosphate dehydrogenase, encoded by glpD (b3426); cofactors: FAD; activated by small regulatory membrane protein AzuC; inhibited by glycerone phosphate (competitive), 3-phospho-D-glycerate (competitive), D-glyceraldehyde 3-phosphate (competitive), 2-phosphoglycolate (competitive), 2-phospho-D-glycerate (competitive), phosphoenolpyruvate (competitive); Km sn-glycerol 3-phosphate 11400 µM, sn-glycerol 3-phosphate 4300 µM; evidence: experimental, PMID 18296637, 4557172, 340460
   follows step 1

Genes (6): glpQ, ugpQ, glpC, glpB, glpA, glpD
